MNXR169307: reaction in the MetaNetX namespace

Reaction: CMP (MNXM1103302) + a ganglioside GD1c (MNXM163293) + H(+) (MNXM1) = CMP-N-acetyl-beta-neuraminate (MNXM1103953) + a ganglioside GM1b (MNXM162361)
Mass and charge balanced.
Compounds:
- CMP (MNXM1103302; chebi:60377), C9H12N3O8P, charge -2, SMILES NC1=NC(=O)N([C@@H]2O[C@H](COP(=O)([O-])[O-])[C@@H](O)[C@H]2O)C=C1
- a ganglioside GD1c (MNXM163293; chebi:90856), C52H82N4O39*2, charge -2, SMILES [*]C(=O)N[C@@H](CO[C@@H]1O[C@H](CO)[C@@H](O[C@@H]2O[C@H](CO)[C@H](O[C@@H]3O[C@H](CO)[C@H](O)[C@H](O[C@@H]4O[C@H](CO)[C@H](O)[C@H](O[C@]5(C(=O)[O-])C[C@H](O)[C@@H](NC(C)=O)[C@H]([C@H](O)[C@@H](CO)O[C@]6(C(=O)[O-])C[C@H](O)[C@@H](NC(C)=O)[C@H]([C@H](O)[C@H](O)CO)O6)O5)[C@H]4O)[C@H]3NC(C)=O)[C@H](O)[C@H]2O)[C@H](O)[C@H]1O)[C@@H]([*])O
- H(+) (MNXM1; mnx:PROTON), H, charge 1, SMILES [H+]
- CMP-N-acetyl-beta-neuraminate (MNXM1103953; chebi:57812), C20H29N4O16P, charge -2, SMILES CC(=O)N[C@H]1[C@H]([C@H](O)[C@H](O)CO)O[C@](OP(=O)([O-])OC[C@H]2O[C@@H](N3C=CC(N)=NC3=O)[C@H](O)[C@@H]2O)(C(=O)[O-])C[C@@H]1O
- a ganglioside GM1b (MNXM162361; chebi:90151), C41H66N3O31*2, charge -1, SMILES [*]C(=O)N[C@@H](CO[C@@H]1O[C@H](CO)[C@@H](O[C@@H]2O[C@H](CO)[C@H](O[C@@H]3O[C@H](CO)[C@H](O)[C@H](O[C@@H]4O[C@H](CO)[C@H](O)[C@H](O[C@]5(C(=O)[O-])C[C@H](O)[C@@H](NC(C)=O)[C@H]([C@H](O)[C@H](O)CO)O5)[C@H]4O)[C@H]3NC(C)=O)[C@H](O)[C@H]2O)[C@H](O)[C@H]1O)[C@@H]([*])O

The same reaction in each source database:
- Rhea 48916: a ganglioside GM1b + CMP-N-acetyl-beta-neuraminate = a ganglioside GD1c + CMP + H(+)
